Relations of Homo sapiens PRODH2 in KEGG, through Pathway Commons
The pairs below are inferred automatically from reactions and complexes. Any citations are for those, not for the pair itself.

PRODH2 catalyses a step that follows the step catalysed by GPD2; HMOX1; HMOX2; L2HGDH.
PRODH2 catalyses a step that precedes the step catalysed by GCDH; GPD2.